Candidate SCI biomarker input for Systems Biology and pathway network analysis
Differential Neuroproteomic and Systems Biology Analysis of Spinal Cord Injury. Ahmed Moghieb, et al. Mol Cell Proteomics. 2016 Jul;15(7):2379-2395. PMC4937511, F9

Candidate SCI biomarker input for Systems Biology and pathway network analysis. Top 12 candidate SCI biomarkers (shown in (A)) are input into Pathway Studio to identify cellular process, regulation and common disease pathway analysis (B).

Text mining of the figure suggests these Homo sapiens genes: ANXA1, FASN, PGM1, ANXA2, EEF2, NME1, GOT2, PEA15, TPI1, STMN1
